MNXR178331: RXN-9269.c

Reaction: 2'-Hydroxyferulic acid (MNXM34233) = (E)-ferulate (MNXM573)
Not balanced or not checked.
Compounds:
- 2'-Hydroxyferulic acid (MNXM34233; chebi:81491), C9H9O3*, charge 0, SMILES [*]/C=C/C1=CC(OC)=C(O)C=C1O
- (E)-ferulate (MNXM573; chebi:29749), C10H9O4, charge -1, SMILES COC1=CC(/C=C/C(=O)[O-])=CC=C1O

The same reaction in each source database:
- ModelSEED rxn28470 (RXN-9269.c): Ferulate = 2'-Hydroxyferulic acid
